# 1,1,1-Trichloroethane + NADH + H+ + Oxygen <=> Trichloroethanol + NAD+ + H2O
KEGG reaction R09148

Equation:
1,1,1-Trichloroethane + NADH + H+ + Oxygen <=> Trichloroethanol + NAD+ + H2O

Compounds:
- H2O (C00001, H2O)
- NAD+ (C00003, C21H28N7O14P2)
- NADH (C00004, C21H29N7O14P2)
- Oxygen (C00007, O2)
- H+ (C00080, H)
- Trichloroethanol (C07490, C2H3Cl3O)
- 1,1,1-Trichloroethane (C18246, C2H3Cl3)

Substrate-product pairs:
- NAD+ / NADH (RC00001)
- Trichloroethanol / 1,1,1-Trichloroethane (RC01693)

Pathways:
- Chloroalkane and chloroalkene degradation (map00625)
- Microbial metabolism in diverse environments (map01120)

Enzymes:
- methane monooxygenase (soluble) (EC 1.14.13.25)

Comment:
- soluble methane monooxygenase
